# acarbose 7IV-phosphotransferase
EC 2.7.1.187
Class: Transferases > Transferring phosphorus-containing groups > Phosphotransferases with an alcohol group as acceptor
Systematic name: ATP:acarbose 7IV-phosphotransferase
Also called: acarbose 7-kinase; AcbK

## Reaction
ATP + acarbose = ADP + acarbose 7IV-phosphate

## Reactions in KEGG
ATP + Acarbose <=> ADP + Acarbose 7IV-phosphate (R11184)

## Substrates
ATP; acarbose

## Products
ADP; acarbose 7IV-phosphate

## Pathways
Acarbose and validamycin biosynthesis (map00525)
Biosynthesis of secondary metabolites (map01110)

## Comment
The enzyme, characterized from the bacterium Actinoplanes sp. SE50/110, is specific for acarbose.

## Orthologs
acarbose 7IV-phosphotransferase (acbK, K19978)

## History
EC 2.7.1.187 created 2015

## References
Drepper A and Pape H. Acarbose 7-phosphotransferase from Actinoplanes sp.: purification, properties, and possible physiological function. J Antibiot (Tokyo) 49:664-8 (1996) PMID:8784428
Goeke K et al. Formation of acarbose phosphate by a cell-free extract from the acarbose producer Actinoplanes sp. J Antibiot (Tokyo) 49:661-3 (1996) PMID:8784426
Zhang CS et al. Biosynthesis of the C(7)-cyclitol moiety of acarbose in Actinoplanes species SE50/110. 7-O-phosphorylation of the initial cyclitol precursor leads to proposal of a new biosynthetic pathway. J Biol Chem 277:22853-62 (2002) PMID:11937512
